Pentose phosphate pathway in Klebsiella pneumoniae subsp. pneumoniae (strain ATCC 700721 / MGH 78578)

Class: Carbohydrate degradation

Sub-pathway: D-ribose 5-phosphate from D-ribulose 5-phosphate (non-oxidative stage)
Step 1 of 1: Ribose-5-phosphate isomerase A, gene rpiA (KPN78578_32850), UniProt A6TDS5, EC 5.3.1.6
  aldehydo-D-ribose 5-phosphate = D-ribulose 5-phosphate [RHEA:14657]
  Function: Catalyzes the reversible conversion of ribose-5-phosphate to ribulose 5-phosphate.
  Evidence for the pathway: by sequence model

Sub-pathway: D-ribulose 5-phosphate from D-glucose 6-phosphate (oxidative stage)
Step 2 of 3: 6-phosphogluconolactonase, gene pgl (KPN78578_07560), UniProt A6T6J6, EC 3.1.1.31
  6-phospho-D-glucono-1,5-lactone + H2O = 6-phospho-D-gluconate + H(+) [RHEA:12556]
  Evidence for the pathway: by sequence model
